methylglyoxal degradation VIII (MetaCyc pathway; reactions matched in BKMS-react)

- lactoylglutathione lyase (EC 4.4.1.5) [Homo sapiens GLO1; Mus musculus Glo1; Saccharomyces cerevisiae S288C GLO1; Escherichia coli K-12 gloA; Arabidopsis thaliana DJ1D, GLX1, At1g67280, At1g08110]: (R)-S-lactoylglutathione = glutathione + 2-oxopropanal
   note: natural substrates
   ids: KEGG R02530; MetaCyc GLYOXI-RXN; SABIO-RK 177; BRENDA BR6441
- S-formylglutathione hydrolase (EC 3.1.2.12) [Homo sapiens ESD; Mus musculus Esd; Saccharomyces cerevisiae S288C YJL068C; Escherichia coli K-12 frmB, yeiG; Arabidopsis thaliana SFGH]; hydroxyacylglutathione hydrolase (EC 3.1.2.6) [Homo sapiens HAGH; Mus musculus Hagh; Saccharomyces cerevisiae S288C GLO2, GLO4; Escherichia coli K-12 gloC, gloB; Arabidopsis thaliana GLX2-2, GLX2-4, GLX2-1, At2g31350]; glutathione thiolesterase (EC 3.1.2.7): S-D-lactoylglutathione + H2O = glutathione + D-lactate
   note: natural substrates
   ids: KEGG R01736; MetaCyc GLYOXII-RXN; SABIO-RK 10510,283,9752; BRENDA BS364477,BS382777,BS64591
- D-lactate dehydrogenase (cytochrome) (EC 1.1.2.4) [Saccharomyces cerevisiae S288C DLD1, DLD2, DLD3; Arabidopsis thaliana DLD]: (R)-lactate + oxidized c-type cytochrome = pyruvate + reduced c-type cytochrome + H+
   note: natural substrates, generic, protein
   ids: MetaCyc D-LACTATE-DEHYDROGENASE-CYTOCHROME-RXN
Gene names in square brackets are Swiss-Prot proteins with that EC number.